Reaction: octadecanoyl-CoA (MNXM1104352) + 1,2-Diacyl-sn-glycerol (1-(9Z)-octadecenoyl,2-(11Z)-octadecenoyl, 18:1(9Z)/18:1(11Z)) (MNXM145573) = CoA (MNXM727276) + Triacylglycerol (18:1(9Z)/18:1(11Z)/18:0) (MNXM728144)
Not balanced or not checked.
Compounds:
- octadecanoyl-CoA (MNXM1104352; chebi:57394), C39H66N7O17P3S, charge -4, SMILES CCCCCCCCCCCCCCCCCC(=O)SCCNC(=O)CCNC(=O)[C@H](O)C(C)(C)COP(=O)([O-])OP(=O)([O-])OC[C@H]1O[C@@H](N2C=NC3=C2N=CN=C3N)[C@H](O)[C@@H]1OP(=O)([O-])[O-]
- 1,2-Diacyl-sn-glycerol (1-(9Z)-octadecenoyl,2-(11Z)-octadecenoyl, 18:1(9Z)/18:1(11Z)) (MNXM145573; biggM:12dgr1819Z18111Z)
- CoA (MNXM727276; chebi:57287), C21H32N7O16P3S, charge -4, SMILES CC(C)(COP(=O)([O-])OP(=O)([O-])OC[C@H]1O[C@@H](N2C=NC3=C2N=CN=C3N)[C@H](O)[C@@H]1OP(=O)([O-])[O-])[C@@H](O)C(=O)NCCC(=O)NCCS
- Triacylglycerol (18:1(9Z)/18:1(11Z)/18:0) (MNXM728144; seedM:cpd30594)

The same reaction in each source database:
- ModelSEED: octadecanoyl-CoA + 1,2-Diacyl-sn-glycerol (1-(9Z)-octadecenoyl,2-(11Z)-octadecenoyl, 18:1(9Z)/18:1(11Z)) = CoA + Triacylglycerol (18:1(9Z)/18:1(11Z)/18:0)

Names: acyl-CoA: diacylglycerol acyltransferase (18:0); R_ACOADAGAT1819Z18111Z180

Source identifiers: ModelSEED rxn34830
MetaNetX MNXR180725
